Organisms with evidence: Solanum habrochaites, Chrysosplenium americanum
Source: MetaCyc
The source copy stores no step order; order and directions below are inferred from shared metabolites.

Steps:
1. S-adenosyl-L-methionine + 3-O-methylquercetin => S-adenosyl-L-homocysteine + 3,7-dimethylquercetin (EC 2.1.1.82)
   enzyme: 3-methylquercetin 7-O-methyltransferase [Solanum habrochaites], encoded by MOMT2 (F2YTN5)
   enzyme: 3-O-methylquercetin 7-O-methyltransferase, gene not recorded; inhibited by Zn2+, Cu2+, Co2+, Ca2+, N-ethylmaleimide, S-adenosyl-L-homocysteine (noncompetitive), 3,7-dimethylquercetin (noncompetitive), p-chloromercuribenzoate
2. 3,7-dimethylquercetin + 2-oxoglutarate + oxygen => 3,7-dimethylquercetagetin + succinate + CO2 (EC 1.14.11.-)
   enzyme: 3,7-dimethylquercetin 6-hydroxylase [Chrysosplenium americanum], encoded by F6H (Q5MQ84); inhibited by EDTA
3. S-adenosyl-L-methionine + 3,7-dimethylquercetagetin => 3,7,4'-trimethylquercetagetin + S-adenosyl-L-homocysteine + H+ (EC 2.1.1.-)
   enzyme: 3,7-dimethylquercetagetin 4'-O-methyltransferase, gene not recorded (protein 3,7dimethylquercetin/quercetagetin 4'-O-methyltransferase); inhibited by N-ethylmaleimide, p-chloromercuribenzoate
4. S-adenosyl-L-methionine + 3,7-dimethylquercetin => H+ + 3,7,4'-trimethylquercetin + S-adenosyl-L-homocysteine (EC 2.1.1.83)
   enzyme: 3,7-dimethylquercetin 4'-O-methyltransferase, gene not recorded (protein 3,7dimethylquercetin/quercetagetin 4'-O-methyltransferase); inhibited by 3,7,4'-trimethylquercetin (noncompetitive), N-ethylmaleimide, S-adenosyl-L-homocysteine (uncompetitive), p-chloromercuribenzoate
   follows step 1
5. 3,7,4'-trimethylquercetin + 2-oxoglutarate + oxygen => 3,7,4'-trimethylquercetagetin + succinate + CO2 (EC 1.14.11.-)
   enzyme: 3,7,4'-trimethylquercetin 6-hydroxylase [Chrysosplenium americanum], encoded by F6H (Q5MQ84); inhibited by 3,7,4'-trimethylquercetagetin (noncompetitive), EDTA
6. S-adenosyl-L-methionine + 3,7,4'-trimethylquercetagetin => 3,6,7,4'-tetramethylquercetagetin + S-adenosyl-L-homocysteine + H+ (EC 2.1.1.-)
   enzyme: 3,7,4'-trimethylquercetagetin 6-O-methyltransferase, gene not recorded; inhibited by Mn2+, EDTA, p-chloromercuribenzoate, K+, Ca2+
   follows step 3
7. S-adenosyl-L-methionine + 3,7-dimethylquercetagetin => H+ + S-adenosyl-L-homocysteine + 3,6,7-trimethylquercetagetin (EC 2.1.1.84)
   enzyme: 3,7-dimethylquercetagetin 6-O-methyltransferase, gene not recorded; inhibited by K+, Ca2+, p-chloromercuribenzoate, EDTA, Mn2+
   follows step 2
8. S-adenosyl-L-methionine + 3,6,7-trimethylquercetagetin => 3,6,7,4'-tetramethylquercetagetin + S-adenosyl-L-homocysteine + H+ (EC 2.1.1.-)
   enzyme: 3,6,7-trimethylquercetagetin 4'-O-methyltransferase, gene not recorded (protein methylquercetagetin-O-methyltransferase)
9. 3,6,7,4'-tetramethylquercetagetin + oxygen + NADPH + H+ => 2'-hydroxy 3,6,7,4'-tetramethylquercetagetin + NADP+ + H2O (EC 1.14.13.-)
   enzyme: 3,6,7,4'-methylquercetagetin 2'-monooxygenase, gene not recorded
   follows step 6
10. UDP-α-D-glucose + 2'-hydroxy 3,6,7,4'-tetramethylquercetagetin => 2'-hydroxy 3,6,7,4'-tetramethylquercetagetin 3'-O-β-D-glucoside + UDP + H+ (EC 2.4.1.-)
   enzyme: 2'-hydroxy 3,6,7,4'-tetramethylquercetagetin 3'-O-glucosyltransferase, gene not recorded (protein flavonol 3'-O-glucosyltransferase); inhibited by N-ethylmaleimide, mercuriphenyl acetate, Fe2+, Cu2+, 2'-hydroxy 3,6,7,4'-tetramethylquercetagetin 3'-O-β-D-glucoside (noncompetitive), Zn2+, p-chloromercuribenzoate
11. S-adenosyl-L-methionine + 2'-hydroxy 3,6,7,4'-tetramethylquercetagetin 3'-O-β-D-glucoside => 3,6,7,2',4'-pentamethylquercetagetin 3'-O-β-D-glucoside + S-adenosyl-L-homocysteine + H+ (EC 2.1.1.-)
   enzyme: 2'-hydroxy 3,6,7,4'-tetramethylquercetagetin 3'-O-glucoside 2'-O-methyltransferase, gene not recorded (protein methyl-quercetin/quercetagetin glucoside 2'/3'-Omethyltransferase); inhibited by N-ethylmaleimide, mercuriphenyl acetate, Zn2+
12. S-adenosyl-L-methionine + 2'-hydroxy 3,6,7,4'-tetramethylquercetagetin => 3,6,7,2',4'-pentamethylquercetagetin + S-adenosyl-L-homocysteine + H+ (EC 2.1.1.-)
   enzyme: 2'-hydroxy 3,6,7,4'-tetramethylquercetagetin 2'-O-methyltransferases, gene not recorded
   follows step 9
13. UDP-α-D-glucose + 3,6,7,2',4'-pentamethylquercetagetin => 3,6,7,2',4'-pentamethylquercetagetin 3'-O-β-D-glucoside + UDP + H+ (EC 2.4.1.-)
   enzyme: 3,6,7,2',4'-pentamethylquercetagetin 3'-O-glucosyltransferase, gene not recorded (protein flavonol 3'-O-glucosyltransferase); inhibited by Zn2+, Fe2+, Cu2+, 3,6,7,2',4'-pentamethylquercetagetin 3'-O-β-D-glucoside (noncompetitive), p-chloromercuribenzoate, mercuriphenyl acetate, N-ethylmaleimide
14. S-adenosyl-L-methionine + 2'-hydroxy 3,6,7,4'-tetramethylquercetagetin => 2'-hydroxy 3,6,7,3',4'-pentamethylquercetagetin + S-adenosyl-L-homocysteine + H+ (EC 2.1.1.-)
   enzyme: 2'-hydroxy-3,6,7,4'-tetramethylquercetagetin 3'-O-methyltransferase [Chrysosplenium americanum], encoded by fomt1 (Q42654); inhibited by p-chloromercuribenzoate, Ni2+
   follows step 9
15. S-adenosyl-L-methionine + 3,6,7,4'-tetramethylquercetagetin => 3,6,7,3',4'-pentamethylquercetagetin + S-adenosyl-L-homocysteine + H+ (EC 2.1.1.-)
   enzyme: 3,6,7,4'-tetramethylquercetagetin 3'-O-methyltransferase [Chrysosplenium americanum], encoded by fomt1 (Q42654); inhibited by Ni2+, p-chloromercuribenzoate
   follows step 6, 8
16. UDP-α-D-glucose + 3,6,7,4'-tetramethylquercetagetin => 3,6,7,4'-tetramethylquercetagetin 3'-O-β-D-glucoside + UDP + H+ (EC 2.4.1.-)
   enzyme: 3,6,7,4'-tetramethylquercetagetin 3'-O-glucosyltransferase, gene not recorded (protein flavonol 3'-O-glucosyltransferase); inhibited by mercuriphenyl acetate, p-chloromercuribenzoate, N-ethylmaleimide, Zn2+, Fe2+, Cu2+
   follows step 6, 8
17. 3,7,4'-trimethylquercetin + oxygen + NADPH + H+ => 2'-hydroxy 3,7,4'-trimethylquercetin + NADP+ + H2O (EC 1.14.13.-)
   enzyme: 3,7,4'-trimethylquercetin 2'-monooxygenase, gene not recorded
   follows step 4
18. UDP-α-D-glucose + 2'-hydroxy 3,7,4'-trimethylquercetin => 3,7,4'-trimethylquercetin 2'-O-β-D-glucoside + UDP + H+ (EC 2.4.1.-)
   enzyme: 2'-hydroxy 3,7,4'-trimethylquercetin 2'-O-glucosyltransferase, gene not recorded (protein flavonol 2'-O-glucosyltransferase); inhibited by Zn2+, 3,7,4'-trimethylquercetin 2'-O-β-D-glucoside (noncompetitive), Cu2+, mercuriphenyl acetate, N-ethylmaleimide, p-chloromercuribenzoate, Fe2+
19. S-adenosyl-L-methionine + 3,7,4'-trimethylquercetin 2'-O-β-D-glucoside => 3,7,3',4'-tetramethylquercetin 2'-O-β-D-glucoside + H+ + S-adenosyl-L-homocysteine (EC 2.1.1.-)
   enzyme: 3,7,4'trimethylquercetin 2'-O-glucoside 3'-O-methyltransferase, gene not recorded (protein methyl-quercetin/quercetagetin glucoside 2'/3'-Omethyltransferase); inhibited by Zn2+, mercuriphenyl acetate, N-ethylmaleimide
20. S-adenosyl-L-methionine + 2'-hydroxy 3,7,4'-trimethylquercetin => 2'-hydroxy 3,7,3',4'-tetramethylquercetin + S-adenosyl-L-homocysteine + H+ (EC 2.1.1.-)
   enzyme: 2'-hydroxy-3,7,4'-trimethylquercetin 3'-O-methyltransferase [Chrysosplenium americanum], encoded by fomt1 (Q42654); inhibited by p-chloromercuribenzoate, Ni2+
   follows step 17
21. UDP-α-D-glucose + 2'-hydroxy 3,7,3',4'-tetramethylquercetin => 3,7,3',4'-tetramethylquercetin 2'-O-β-D-glucoside + UDP + H+ (EC 2.4.1.-)
   enzyme: 2'-hydroxy 3,7,3',4'-tetramethylquercetin 2'-O-glucosyltransferase, gene not recorded (protein flavonol 2'-O-glucosyltransferase); inhibited by Cu2+, Zn2+, 3,7,3',4'-tetramethylquercetin 2'-O-β-D-glucoside (noncompetitive), mercuriphenyl acetate, p-chloromercuribenzoate, N-ethylmaleimide, Fe2+
22. S-adenosyl-L-methionine + 3,7-dimethylquercetagetin => H+ + 3,7,3'-trimethylquercetagetin + S-adenosyl-L-homocysteine (EC 2.1.1.-)
   enzyme: 3,7-dimethylquercetagetin 3'-O-methyltransferase, gene not recorded (protein methylquercetagetin-O-methyltransferase)
   follows step 2
23. S-adenosyl-L-methionine + 3,7,3'-trimethylquercetagetin => H+ + 3,6,7,3'-tetramethylquercetagetin + S-adenosyl-L-homocysteine (EC 2.1.1.-)
   enzyme: 3,7,3'-methylquercetagetin 6-O-methyltransferase, gene not recorded; inhibited by EDTA, 3,7,3'-trimethylquercetagetin (uncompetitive), S-adenosyl-L-homocysteine (uncompetitive), K+, Mn2+, Ca2+, p-chloromercuribenzoate
24. UDP-α-D-glucose + 3,7,4'-trimethylquercetagetin => 3,7,4'-trimethylquercetagetin 3'-O-β-D-glucoside + UDP + H+ (EC 2.4.1.-)
   enzyme: 3,7,4'-trimethylquercetagetin 3'-O-glucosyltransferase, gene not recorded (protein flavonol 3'-O-glucosyltransferase); inhibited by Cu2+, mercuriphenyl acetate, Fe2+, N-ethylmaleimide, Zn2+, p-chloromercuribenzoate
   follows step 3, 5
25. S-adenosyl-L-methionine + 3,7,4'-trimethylquercetin => 3,7,3',4'-tetramethylquercetin + S-adenosyl-L-homocysteine + H+ (EC 2.1.1.-)
   enzyme: 3,7,4'-trimethylquercetin 3'-O-methyltransferase [Chrysosplenium americanum], encoded by fomt1 (Q42654); inhibited by p-chloromercuribenzoate, Ni2+
   follows step 4

Genes (3): MOMT2, F6H, fomt1

The pathway described above is: superpathway of polymethylated quercetin/quercetagetin glucoside biosynthesis (Chrysosplenium)

Identifier: PWY-7149
Pathway class: Flavonol Biosynthesis
Sub-pathways: polymethylated quercetin glucoside biosynthesis I-quercetin series (Chrysosplenium); polymethylated quercetin glucoside biosynthesis II-quercetagetin series (Chrysosplenium)
Linked pathways: 3-O-methylquercetin -> methylquercetin biosynthesis
Expected taxonomic range: Gunneridae
Expected taxonomic range: Gunneridae
